Reactions and enzymes of one metabolic pathway
1. dehypoxanthine futalosine + S-adenosyl-L-methionine = cyclic dehypoxanthinyl futalosine + 5'-deoxyadenosine + L-methionine
   enzyme: cyclic dehypoxanthinyl futalosine synthase (EC 1.21.98.1)
   note: natural substrates
   ids: KEGG R08588; MetaCyc RXN-10620; BRENDA BR50934
2. S-adenosyl-L-methionine + 3-[(1-carboxyvinyl)oxy]benzoate + H2O = 6-amino-6-deoxyfutalosine + L-methionine + HCO3-
   enzyme: aminodeoxyfutalosine synthase (EC 2.5.1.120)
   note: natural substrates
   ids: MetaCyc RXN-15264; BRENDA BR50963
3. chorismate = 3-[(1-carboxyvinyl)oxy]benzoate + H2O
   enzyme: chorismate dehydratase (EC 4.2.1.151)
   note: natural substrates
   ids: MetaCyc RXN-12345; BRENDA BR51004
4. cyclic dehypoxanthine futalosine = 1,4-dihydroxy-6-naphthoate + dihydroxyacetone
   enzyme:  (EC 4.1.99.M7)
   note: natural substrates
   ids: MetaCyc RXN-10622
5. 6-amino-6-deoxyfutalosine + H2O = futalosine + NH3
   enzyme: aminodeoxyfutalosine deaminase (EC 3.5.4.40)
   note: natural substrates
   ids: MetaCyc RXN-14910; BRENDA BR50991
6. futalosine + H2O = dehypoxanthine futalosine + hypoxanthine
   enzyme: futalosine hydrolase (EC 3.2.2.26)
   note: natural substrates
   ids: KEGG R08587; MetaCyc RXN-9780; BRENDA BR48967
Gene names in square brackets are Swiss-Prot proteins with that EC number.

Pathway: 1,4-dihydroxy-6-naphthoate biosynthesis I (MetaCyc pathway; reactions matched in BKMS-react)